L-valine biosynthesis in Desulforamulus reducens (strain ATCC BAA-1160 / DSM 100696 / MI-1) (Desulfotomaculum reducens)

Class: Amino-acid biosynthesis

Sub-pathway: L-valine from pyruvate
Step 2 of 4: Ketol-acid reductoisomerase (NADP(+)), gene ilvC (Dred_0283), UniProt A4J179, EC 1.1.1.86
  (2R)-2,3-dihydroxy-3-methylbutanoate + NADP(+) = (2S)-2-acetolactate + NADPH + H(+) [RHEA:22068]
  (2R,3R)-2,3-dihydroxy-3-methylpentanoate + NADP(+) = (S)-2-ethyl-2-hydroxy-3-oxobutanoate + NADPH + H(+) [RHEA:13493]
  Cofactors: Mg(2+)
  Function: Involved in the biosynthesis of branched-chain amino acids (BCAA). Catalyzes an alkyl-migration followed by a ketol-acid reduction of (S)-2-acetolactate (S2AL) to yield (R)-2,3-dihydroxy-isovalerate. In the isomerase reaction, S2AL is rearranged via a Mg-dependent methyl migration to produce 3-hydroxy-3-methyl-2-ketobutyrate (HMKB). In the reductase reaction, this 2-ketoacid undergoes a metal-dependent reduction by NADPH to yield (R)-2,3-dihydroxy-isovalerate.
  Evidence for the pathway: by sequence model
